Dio3 (MGI:MGI:1306782)
GO-CAM causal activity model. Organism: Mus musculus.

Annotated activities:
- Dio3 acts causally upstream of or within thyroid hormone catabolic process [direct assay: PMID 20203194]
- Dio3 acts causally upstream of or within apoptotic process [mutant phenotype: PMID 20203194]
- Dio3 acts causally upstream of or within retinal cone cell development [mutant phenotype: PMID 20203194]
- Dio3 acts causally upstream of or within positive regulation of multicellular organism growth [mutant phenotype: PMID 16410833]
- Dio3 has thyroxine 5'-deiodinase activity [mutant phenotype: PMID 16410833]
- Dio3 has thyroxine 5-deiodinase activity [direct assay: PMID 25002520]